Regulon: Zur regulon
Organism: Polaromonas naphthalenivorans CJ2
Source: RegPrecise 3
Regulator type: Transcription factor
Regulation mode: repressor
Size: 8 genes in 2 operons
Method: comparative genomics reconstruction; positions are relative to the first gene's start codon
Biological process: Zinc homeostasis
Effector: Zinc ion, (Zn2+)
Regulator family: FUR
Regulator locus tag: Pnap_1145
Regulog: Zur - Comamonadaceae

Regulated operons:
Operon zur-COG2884-COG4591-Aave_2810-PF11736
  Sites: ATAATGCAACCTGATTGCGATAG at -77 (score 6.5); GTAACGCAACTGAATTGCATTAA at -45 (score 6.6)
  zur (Pnap_1145): Zinc uptake regulation protein Zur
  COG2884 (Pnap_1146): ABC transporter-related protein
  COG4591 (Pnap_1147): Predicted ABC transport system, permease protein
  Aave_2810 (Pnap_1148): Conserved hypothetical protein
  PF11736 (Pnap_1149): Lipoprotein, putative
Operon znuC-znuB-znuA
  Sites: TTAATGCAATTCAGTTGCGTTAC at -251 (score 6.5); CTATCGCAATCAGGTTGCATTAT at -219 (score 6.1)
  znuC (Pnap_1144): Zinc ABC transporter, ATP-binding protein ZnuC
  znuB (Pnap_1143): Zinc ABC transporter, inner membrane permease protein ZnuB
  znuA (Pnap_1142): Zinc ABC transporter, periplasmic-binding protein ZnuA
